piRNA pathways in the Drosophila ovary
Fly piRNA biogenesis: tap dancing with Tej. Zhaolin Yang, et al. BMC Biol. 2014;12:77. PMC4189666, Figure 1

piRNA pathways in the Drosophila ovary. (a) A schematic representation of a fly egg chamber showing the germline (the single developing oocyte and 15 nurse cells) surrounded by a single layer of somatic follicle cells. (b) The unistrand piRNA cluster (piRNAs arising from only one strand) flamenco in the somatic follicle cells is transcribed by the transcription factor Ci. This approximately 180 kb long precursor is alternatively spliced and exported to the cytoplasm for processing in the nuage or Yb bodies. Nuage are perinuclear granules that contain most known piRNA biogenesis factors and are usually in the vicinity of mitochondria. Conversion of the long precursor RNA into approximately 24 nucleotide piRNAs takes place by an unknown mechanism called primary processing. Only PIWI that is loaded with piRNAs becomes licensed for import into the nucleus. Nuclear PIWI suppresses transposons via transcriptional gene silencing (TGS). A few nuclear factors (Gtsf-1 and Maelstrom) are known to be essential for TGS, but not for piRNA biogenesis. All known factors involved in the somatic pathway are listed. (c) The germline has both primary and secondary piRNA biogenesis pathways. Transcription of the dual-strand cluster (piRNAs arising from both strands) is thought to be non-canonical and arises from RNA polymerase II read-through from neighboring transcription units. A nuclear complex composed of Rhino-Deadlock-Cutoff (RDC) is essential for their transcription and is implicated in suppressing splicing and other RNA processing events []. Such ′aberrant′ transcripts are swept into the piRNA processing pathway. These are then processed in the cytoplasm to load all the three fly Piwi proteins. While many factors are shared with the follicle cells, a number of factors are unique to the germline compartment and they are required for the ‘ping-pong’ cycle, also known as secondary piRNA biogenesis. The RNA helicase Vasa orchestrates assembly of a piRNA Amplifier complex that generates new secondary piRNAs. Cytoplasmic Piwi proteins Aub and Ago3 destroy transposons by endonucleolytic cleavage, while PIWI acts in the nuclear compartment via TGS.

Text mining of the figure suggests these Drosophila melanogaster genes: egg, mael, piwi, aub, ami, qin, tapas, Hen1, fs(1)Yb
